Caption: The caspase cascade. A) Inflammatory caspase activation: a ligand binds to a toll-like receptor (TLR), which signals a NALP protein to bind to the TLR. ASC interacts with the pyrin domain (PYD) of NALP via PYD:PYD interactions. The CARD domain of ASC interacts with the CARD domain of procaspase-1 and the CARD domain of NALP interacts with the CARD domain of procaspase-5, forming the inflammasome. The inflammasome complex promotes dimerization of caspases-1 and -5, leading to their activation and the inflammatory response. B) The extrinsic apoptotic pathway: a death ligand binds to a death receptor, which signals an adaptor molecule to bind to the receptor via death domain (DD) interactions. The DED motif of the adaptor molecule interacts with the DED of procaspases-8 and -10, forming a DISC complex. Dimerization (mechanism unknown) results in maturation and full activity. Caspases-8 and -10 then process executioner caspases. C) Procaspase-2, a unique caspase, is activated when a ligand binds to a death receptor, which signals an adaptor molecule to bind via interactions with the death domain. The CARD of the adaptor molecule interacts with the CARD of procaspase-2 to promote dimerization in a DISC-like complex. Upon removal of the prodomain, caspase-2 cleaves Bid, a protein responsible for the increased permeability of the mitochondria. D) The intrinsic apoptotic pathway: an increase in the cytosolic concentration of cytochrome c leads to the formation of the apoptosome. The apoptosome is composed of Apaf-1 monomers that form a heptameric structure when cytochrome c binds to the WD40 motifs of Apaf-1, in an ATP-dependent manner, leading to interactions of the CARDs. The CARD of procaspase-9 then interacts with the CARD of Apaf-1, increasing the local concentration of procaspase-9 monomers and thereby promoting dimerization and activation. Caspase-9 then processes effector caspases, which leads to apoptosis. Effector caspases are activated by cleavage of their prodomain and intersubunit linker.
Paper: DEATH BY CASPASE DIMERIZATION. Sarah H. MacKenzie, et al. Adv Exp Med Biol. ;747:10.1007/978-1-4614-3229-6_4. PMC3877935, F2
Pathway figure: Caspase cascade
